alpha-Amanitin
KEGG compound C08438

Properties
  Formula: C39H54N10O14S
  Exact mass: 918.3542
  Mol weight: 918.97
  Organism: Amanita phalloides [UP:AAMAT_AMAPH]

Classification
  Natural toxins > Fungal toxins > Mushroom toxins > Cyclic peptides

Cross-references
  CAS: 23109-05-9
  PubChem: 10632
  ChEBI: 37415
  KNApSAcK: C00001516
  J-GLOBAL: J372.605C
